A KEGG ortholog group

Pathways
* Pathogenic Escherichia coli infection (map05130)

Modules
* EHEC/EPEC pathogenicity signature, T3SS and effectors (M00542)

Networks
* Pathogenic Escherichia coli (nt06180)
* Escherichia Map to LPA-GNA12/13-RhoA signaling pathway (N01095)
* Escherichia Map to CDC42 signaling pathway (N01096)

Name of this ortholog: LEE-encoded effector Map
KEGG ortholog K12787
Symbol: map

References
* Dean P et al. EPEC's weapons of mass subversion. Curr Opin Microbiol 8:28-34 (2005) doi:10.1016/j.mib.2004.12.010
* Martinez E et al. Binding to Na(+) /H(+) exchanger regulatory factor 2 (NHERF2) affects trafficking and function of the enteropathogenic Escherichia coli type III secretion system effectors Map, EspI and NleH. Cell Microbiol 12:1718-31 (2010) doi:10.1111/j.1462-5822.2010.01503.x
